DUSP23 (Homo sapiens): relations recorded in Comparative Toxicogenomics Database
Pathway Commons computed the links between genes from records about chemicals. Many just mean that two genes share a chemical or a treatment in the cited papers.

DUSP23 controls consumption of 4-nitrophenyl phosphate [PMID 15147733].
DUSP23 has its expression controlled by NOG [PMID 27188386].
DUSP23 is affected by CGP 52608 [PMID 28238834]; N-ethylmaleimide [PMID 15147733]; benzo[a]pyrene [PMID 20106945]; cisplatin [PMID 21791302, 27392435]; cobalt dichloride [PMID 19320972]; dorsomorphin [PMID 27188386]; entinostat [PMID 27188386]; ethylenediaminetetraacetic acid [PMID 15147733]; medroxyprogesterone acetate [PMID 20843944]; nickel sulfate [PMID 22714537]; panobinostat [PMID 21791302]; ribonucleotide; sunitinib [PMID 31533062]; temozolomide [PMID 31758290]; tunicamycin [PMID 22378314]; valproic acid [PMID 23179753, 24935251, 25979313, 26272509, 27188386, 28001369].
DUSP23 is in a complex with RORA.